# Hydroxyflutamide
KEGG compound C14204

Properties
  Formula: C11H11F3N2O4
  Exact mass: 292.0671
  Mol weight: 292.2113

Cross-references
  CAS: 52806-53-8
  PubChem: 7847014
  PDB-CCD: HFT[PDBj]
  NIKKAJI: J275.223I
